MNXR109624: R05483

Reaction: H(+) + 1,2,4-trichlorobenzene + chloride = (3R,6R)-1,3,4,6-tetrachlorocyclohexa-1,4-diene
Mass and charge balanced.

The same reaction in each source database:
- KEGG R05483: 1,2,4-Trichlorobenzene + Hydrochloric acid <=> 1,3,4,6-Tetrachloro-1,4-cyclohexadiene
- MetaCyc LINABSPON-RXN: (3R,6R)-1,3,4,6-tetrachlorocyclohexa-1,4-diene => H+ + chloride + 1,2,4-trichlorobenzene
- Rhea 56616: (3R,6R)-1,3,4,6-tetrachlorocyclohexa-1,4-diene = 1,2,4-trichlorobenzene + chloride + H(+)
- ModelSEED rxn03779 (R05483): H+ + Cl- + Trichlorobenzene A = 1,3,4,6-Tetrachloro-1,4-cyclohexadiene
